Regulon: Cg3239 regulon
Organism: Corynebacterium efficiens YS-314
Source: RegPrecise 3
Regulator type: Transcription factor
Regulation mode: repressor
Size: 2 genes in 2 operons
Method: comparative genomics reconstruction; positions are relative to the first gene's start codon
Biological process: Metabolite transport
Regulator family: LysR
Regulator locus tag: CE2767
Regulog: Cg3239 - Corynebacteriaceae

Regulated operons:
- cg3240. Site: ATGCAGAAAACGCAT at -72 (score 4.7). Genes: cg3240 (CE2769): Predicted permease.
- cg3239. Site: ATGCGTTTTCTGCAT at -131 (score 4.7). Genes: cg3239 (CE2767): Predicted transcriptional regulator Cg3239, LysR family.
